Pathway: IMP biosynthesis via de novo pathway
Organism: Nitratiruptor sp. (strain SB155-2)

Class: Purine metabolism

Sub-pathway: 5-amino-1-(5-phospho-D-ribosyl)imidazole-4-carboxamide from 5-amino-1-(5-phospho-D-ribosyl)imidazole-4-carboxylate
Step 1 of 2: Phosphoribosylaminoimidazole-succinocarboxamide synthase, gene purC (NIS_0874), UniProt A6Q3C7, EC 6.3.2.6
  5-amino-1-(5-phospho-D-ribosyl)imidazole-4-carboxylate + L-aspartate + ATP = (2S)-2-[5-amino-1-(5-phospho-beta-D-ribosyl)imidazole-4-carboxamido]succinate + ADP + phosphate + 2 H(+) [RHEA:22628]
  Evidence for the pathway: by sequence model

Sub-pathway: N(2)-formyl-N(1)-(5-phospho-D-ribosyl)glycinamide from N(1)-(5-phospho-D-ribosyl)glycinamide (formate route)
Step 1 of 1: Formate-dependent phosphoribosylglycinamide formyltransferase, gene purT (NIS_0130), UniProt A6Q186, EC 6.3.1.21
  N(1)-(5-phospho-beta-D-ribosyl)glycinamide + formate + ATP => N(2)-formyl-N(1)-(5-phospho-beta-D-ribosyl)glycinamide + ADP + phosphate + H(+) [RHEA:24829]
  Evidence for the pathway: by sequence model

Sub-pathway: 5-amino-1-(5-phospho-D-ribosyl)imidazole from N(2)-formyl-N(1)-(5-phospho-D-ribosyl)glycinamide
Step 1 of 2: Phosphoribosylformylglycinamidine synthase subunit PurL, gene purL (NIS_0895), UniProt A6Q3E8, EC 6.3.5.3
  N(2)-formyl-N(1)-(5-phospho-beta-D-ribosyl)glycinamide + L-glutamine + ATP + H2O = 2-formamido-N(1)-(5-O-phospho-beta-D-ribosyl)acetamidine + L-glutamate + ADP + phosphate + H(+) [RHEA:17129]
  Location: Cytoplasm
  Function: Part of the phosphoribosylformylglycinamidine synthase complex involved in the purines biosynthetic pathway. Catalyzes the ATP-dependent conversion of formylglycinamide ribonucleotide (FGAR) and glutamine to yield formylglycinamidine ribonucleotide (FGAM) and glutamate. The FGAM synthase complex is composed of three subunits. PurQ produces an ammonia molecule by converting glutamine to glutamate. PurL transfers the ammonia molecule to FGAR to form FGAM in an ATP-dependent manner. PurS interacts with PurQ and PurL and is thought to assist in the transfer of the ammonia molecule from PurQ to PurL.
  Evidence for the pathway: by sequence model
